One subsystem of OptFlux repository model iAK692, a genome-scale metabolic model of an organism that the file does not name: 9 reactions and 9 genes.

reaction | equation | compartment | EC | gene rule | PMID
SP0501 | 2 O2- + 2 H+ -> H2O2 + O2 | cytosol | 1.15.1.1 | SPLC1_S270030 | -
SP0502 | 2 H2O2 -> 2 H2O + O2 | cytosol | 1.11.1.15 | SPLC1_S361200 | -
SP0503 | H2O + Selenide + ATP -> selenophosphate + phosphate + AMP | cytosol | 2.7.9.3 | SPLC1_S081780 | -
SP0513 | formamide + H2O -> formate + NH4+ | cytosol | 3.5.1.49 | SPLC1_S570050 | -
SP0574 | a phenol + phosphoadenosine-5'-phosphosulfate -> an aryl-sulfate + adenosine-3',5'-bisphosphate | cytosol | 2.8.2.1 | SPLC1_S200450 | -
SP0576 | N5-formyl-THF + ATP + H+ <-> 5,10-methenyl-THF + ADP + phosphate | cytosol | 6.3.3.2 | SPLC1_S032090 | -
SP0592 | 4alpha-hydroxy-tetrahydrobiopterin <-> dihydrobiopterin + H2O | cytosol | 4.2.1.96 | SPLC1_S031710 | -
SP0141 | SO3 + 3 reduced ferredoxin -> H2S + 3 oxidized ferredoxin + 3 H2O | cytosol | 1.8.7.1 | SPLC1_S204370 | -
SP0656 | oxidized ferredoxin + NADPH + H+ -> reduced ferredoxin + NADP+ | cytosol | 1.18.1.2 | SPLC1_S208090 | -

Subsystem: Unassigned